EC 1.3.1.117: hydroxycinnamoyl-CoA reductase

Reaction catalysed:
- dihydro-4-coumaroyl-CoA + NADP(+) = (E)-4-coumaroyl-CoA + NADPH + H(+)
- dihydroferuloyl-CoA + NADP(+) = (E)-feruloyl-CoA + NADPH + H(+)
Other names: hydroxycinnamoyl-CoA double bond reductase
Comments:
- Isolated from Malus X domestica (apple).
- Involved in dihydrochalcone biosynthesis.
Class: Oxidoreductases (EC 1.-.-.-) > Acting on the CH-CH group of donors (EC 1.3.-.-) > With NAD(+) or NADP(+) as acceptor (EC 1.3.1.-)
Rhea reactions: dihydro-4-coumaroyl-CoA + NADP(+) = (E)-4-coumaroyl-CoA + NADPH + H(+) (RHEA:56672); dihydroferuloyl-CoA + NADP(+) = (E)-feruloyl-CoA + NADPH + H(+) (RHEA:56676)
